A KEGG ortholog group

## Functional classification
KEGG Orthology (KO) > Brite Hierarchies > Protein families: genetic information processing > Chromosome and associated proteins
Chromosome and associated proteins > Eukaryotic type > Centrosome formation proteins > LINC complex

This ortholog is WPP domain-containing protein.
KEGG ortholog K27868
Symbol: WPP

## Genes in model organisms
Arabidopsis thaliana (thale cress): WPP2, WPP3, WPP1
Oryza sativa japonica (Japanese rice): 4332015, 4343788, 4348348

## References
Patel S et al. Arabidopsis WPP-domain proteins are developmentally associated with the nuclear envelope and promote cell division. Plant Cell 16:3260-73 (2004) PMID:15548735
